Variant: SMAD4 mutation
KEGG variant 4089v1, Homo sapiens
Type: Loss of function
Gene: SMAD4  SMAD family member 4

Variations:
  mutations; OmimVar: 600993

Networks:
  TGFB signaling (nt06507)

Diseases:
  Hereditary hemorrhagic telangiectasia (H00533)
  Juvenile polyposis syndrome (H01023)
  Myhre syndrome (H02102)

References:
  Cichy W et al. Juvenile polyposis syndrome. Arch Med Sci 10:570-7 (2014) doi:10.5114/aoms.2014.43750
  Bernabeu C et al. Potential Second-Hits in Hereditary Hemorrhagic Telangiectasia. J Clin Med 9:E3571 (2020) doi:10.3390/jcm9113571
  Le Goff C et al. Myhre syndrome. Clin Genet 85:503-13 (2014) doi:10.1111/cge.12365
